Regulation of mitochondrion organization enabled by uba5 Drer
Organism: Danio rerio
Type: Gene Ontology causal activity model
Gene products: uba5

Activities:
1. activity of uba5 [mutant phenotype: PMID 38046095]
   is causally upstream of or within swimming behavior [mutant phenotype: PMID 38046095]
2. activity of uba5 [mutant phenotype: PMID 38046095]
   is causally upstream of or within regulation of mitochondrion organization [mutant phenotype: PMID 38046095]
Other statements:
- molecular_function
- swimming behavior
- uba5